Curated chemical-gene interactions, Comparative Toxicogenomics Database
Organism: Rattus norvegicus

The compound results in decreased activity of protein:
- Ache (PMID 15135892)
- Bche (PMID 19345205)

The compound affects the activity of protein:
- Ache (PMID 12111444)

Interactions in context:
- the compound inhibits the reaction [Colchicine results in decreased expression of ACE protein] (PMID 17652827)
- AFDX 384 affects the reaction [the compound affects the activity of ACHE protein] (PMID 12111444)
- the compound inhibits the reaction [Aluminum Chloride results in increased activity of ACHE protein] (PMID 34663170)
- the compound inhibits the reaction [Aluminum Chloride results in increased expression of ACHE mRNA] (PMID 34663170)
- the compound inhibits the reaction [[Botulinum Toxins, Type A results in increased expression of and results in increased activity of ACHE protein] which results in decreased abundance of Acetylcholine] (PMID 37507053)
- the compound inhibits the reaction [Streptozocin results in increased activity of ACHE protein] (PMID 32805344)
- the compound inhibits the reaction [Streptozocin results in decreased expression of AKT1 mRNA] (PMID 32805344)
- the compound inhibits the reaction [Streptozocin results in increased expression of BAX protein] (PMID 32805344)
- the compound inhibits the reaction [Streptozocin results in decreased expression of BCL2 protein] (PMID 32805344)
- the compound inhibits the reaction [Streptozocin results in decreased expression of BDNF protein] (PMID 32805344)
- the compound inhibits the reaction [Streptozocin results in increased activity of CASP3 protein] (PMID 32805344)
- the compound inhibits the reaction [Aluminum Chloride results in decreased activity of CAT protein] (PMID 30588862, 34663170)
- the compound inhibits the reaction [Streptozocin results in decreased expression of CHAT protein] (PMID 32805344)
- the compound inhibits the reaction [Botulinum Toxins, Type A results in increased expression of CRP protein] (PMID 29739252)
- the compound inhibits the reaction [Streptozocin results in decreased expression of IGF1 protein] (PMID 32805344)
- the compound inhibits the reaction [Streptozocin results in decreased expression of INSR mRNA] (PMID 32805344)
- the compound inhibits the reaction [Streptozocin results in decreased expression of IRS1 mRNA] (PMID 32805344)
- the compound inhibits the reaction [Homocysteine results in decreased expression of NTRK2 protein] (PMID 39357784)
- the compound inhibits the reaction [Streptozocin results in decreased expression of PIK3R1 mRNA] (PMID 32805344)
- the compound inhibits the reaction [Streptozocin results in increased expression of PTEN mRNA] (PMID 32805344)
- the compound inhibits the reaction [Streptozocin results in increased expression of RELA protein] (PMID 32805344)
- the compound inhibits the reaction [Botulinum Toxins, Type A results in increased expression of TNF protein] (PMID 29739252)
- the compound inhibits the reaction [Streptozocin results in increased expression of TNF protein] (PMID 32805344)
- the compound inhibits the reaction [Homocysteine results in decreased expression of VEGFA protein] (PMID 39357784)

Effects on cell and tissue processes:
- the compound inhibits the reaction [Aluminum Chloride results in increased acetylcholinesterase activity], in Hippocampus (PMID 34663170)
- the compound inhibits the reaction [Aluminum Chloride results in increased acetylcholinesterase activity], in Cerebral Cortex (PMID 34663170)
- the compound inhibits the reaction [Aluminum Chloride results in increased apoptotic chromosome condensation], in Hippocampus (PMID 34663170)
- the compound inhibits the reaction [Botulinum Toxins, Type A affects bone trabecula formation], in Femur (PMID 29739252)
- the compound inhibits the reaction [Botulinum Toxins, Type A results in increased cell death], in Osteocytes (PMID 29739252)
- the compound inhibits the reaction [[Botulinum Toxins, Type A affects cell proliferation in bone marrow] which results in increased necrotic cell death], in Femur, Bone Marrow (PMID 29739252)
- the compound inhibits the reaction [[Aluminum Chloride results in increased detection of oxidative stress] which results in decreased activity of CAT protein], in Hippocampus (PMID 34663170)
- the compound inhibits the reaction [[Aluminum Chloride results in increased detection of oxidative stress] which results in increased abundance of Malondialdehyde], in Hippocampus (PMID 34663170)
- the compound inhibits the reaction [Botulinum Toxins, Type A results in increased fat cell differentiation], in Femur, Bone Marrow (PMID 29739252)
- the compound inhibits the reaction [[Botulinum Toxins, Type A affects glutathione metabolic process] which results in decreased abundance of Glutathione], in Bone and Bones (PMID 29739252)
- the compound inhibits the reaction [[Botulinum Toxins, Type A affects glutathione metabolic process] which results in decreased abundance of Glutathione], in Bone Marrow (PMID 29739252)
- the compound inhibits the reaction [[Botulinum Toxins, Type A affects lipid catabolic process] which results in increased abundance of Malondialdehyde], in Bone and Bones (PMID 29739252)
- the compound inhibits the reaction [[Botulinum Toxins, Type A affects lipid catabolic process] which results in increased abundance of Malondialdehyde], in Bone Marrow (PMID 29739252)
- the compound inhibits the reaction [Streptozocin results in decreased locomotion involved in locomotory behavior] (PMID 32805344)
- the compound inhibits the reaction [[Botulinum Toxins, Type A results in increased macrophage migration] which results in increased abundance of CD68 protein], in Bone Marrow, Macrophages (PMID 29739252)
- the compound inhibits the reaction [Botulinum Toxins, Type A results in decreased memory], in Hippocampus (PMID 37507053)
- the compound inhibits the reaction [Streptozocin affects memory] (PMID 32805344)
- the compound inhibits the reaction [Botulinum Toxins, Type A results in decreased neuron cellular homeostasis], in Hippocampus (PMID 37507053)
- the compound inhibits the reaction [[Botulinum Toxins, Type A affects phosphorus metabolic process] which results in increased abundance of Phosphorus], in Serum (PMID 29739252)
- the compound inhibits the reaction [Botulinum Toxins, Type A results in increased positive regulation of microglial cell migration], in Hippocampus (PMID 37507053)
- the compound inhibits the reaction [Streptozocin affects response to environmental enrichment] (PMID 32805344)
- the compound inhibits the reaction [Aluminum Chloride results in decreased superoxide dismutase activity], in Hippocampus (PMID 34663170)
- the compound inhibits the reaction [Aluminum Chloride results in decreased superoxide dismutase activity], in Cerebral Cortex (PMID 34663170)

Compound: Rivastigmine (MeSH D000068836)
